Left side:
- N-carbamoyl-L-cysteine [N-carbamoyl-L-cysteinate(1−)]: CHEBI:64772; formula C4H7N2O3S, charge -1; SMILES NC(=O)N[C@@H](CS)C(=O)[O-]
- H2O [water]: CHEBI:15377; formula H2O, charge 0; SMILES O
- 2 x H(+) [hydron]: CHEBI:15378; formula H, charge 1; SMILES [H+]
Right side:
- L-cysteine [L-cysteine zwitterion]: CHEBI:35235; formula C3H7NO2S, charge 0; SMILES [NH3+][C@@H](CS)C(=O)[O-]
- NH4(+) [ammonium]: CHEBI:28938; formula H4N, charge 1; SMILES [NH4+]
- CO2 [carbon dioxide]: CHEBI:16526; formula CO2, charge 0; SMILES O=C=O
Reaction SMILES (left to right): NC(=O)N[C@@H](CS)C(=O)[O-].[H]O[H].[H+].[H+]>>[NH3+][C@@H](CS)C(=O)[O-].[H][N+]([H])([H])[H].O=C=O
Status: approved, chemically balanced.

Enzymes curated in Swiss-Prot (1 proteins, 1 organisms):
- Rhizobium meliloti (Ensifer meliloti) (Sinorhizobium meliloti): hyuC, N-carbamoyl-L-amino-acid amidohydrolase (Q6DTN4; physiological direction left-to-right; experimental; PMID:16254442)

Literature: PMID:16254442

These participants make up RHEA:72787: N-carbamoyl-L-cysteine + H2O + 2 H(+) = L-cysteine + NH4(+) + CO2
Gene Ontology function: GO:0050538 N-carbamoyl-L-amino-acid hydrolase activity
Specific form of: an N-carbamoyl-L-alpha-amino acid + H2O + 2 H(+) = an L-alpha-amino acid + NH4(+) + CO2 (RHEA:17581)
